Regulator: fluticasone
Type: chemical
Organism: Homo sapiens
Identifier: CHEBI:5134

Targets:
fluticasone (chemical) up-regulates the activity of SMO by chemical activation. PMID 20439738